One subsystem of Torres2019 - Contextualized P. pastoris GSMM under glucose growth and various oxygenation levels (BioModels MODEL1910040001), a genome-scale metabolic model of Komagataella pastoris: 3 reactions and 6 genes.

1. O-linked mannosyl transferase, EC 2.4.1.-
   GDP-D-mannose + (Man)1 (Ser/Thr)1 → GDP + (Man)2 (Ser/Thr)1  (Golgi Apparatus)
   Genes: COBRAProtein59 or COBRAProtein58 or COBRAProtein61 or COBRAProtein56 or COBRAProtein57 or COBRAProtein60

2. O-linked mannosyl transferase, EC 2.4.1.-
   GDP-D-mannose + (Man)2 (Ser/Thr)1 → GDP + (Man)3 (Ser/Thr)1  (Golgi Apparatus)
   Genes: COBRAProtein59 or COBRAProtein58 or COBRAProtein61 or COBRAProtein56 or COBRAProtein57 or COBRAProtein60

3. dolichyl-phosphate-mannose-protein mannosyltransferase, EC 2.4.1.109
   Dolichyl phosphate D-mannose → Dolichyl phosphate + H+ + (Man)1 (Ser/Thr)1  (endoplasmic Reticulum)
   Genes: COBRAProtein59 or COBRAProtein58 or COBRAProtein61 or COBRAProtein56

Genes: COBRAProtein59, COBRAProtein58, COBRAProtein61, COBRAProtein56, COBRAProtein57, COBRAProtein60

Subsystem: Glycosylation pathway